MNXR112616: R09179

Reaction: 1-Hydroxy-6-methoxypyrene (MNXM9615) = 1-Methoxypyrene-6,7-oxide (MNXM9627)
Mass and charge balanced.
Compounds:
- 1-Hydroxy-6-methoxypyrene (MNXM9615; chebi:81612), C17H12O2, charge 0, SMILES COC1=CC=C2C=CC3=C(O)C=CC4=C3C2=C1C=C4
- 1-Methoxypyrene-6,7-oxide (MNXM9627; chebi:81613), C17H12O2, charge 0, SMILES COC1=CC=C2C=CC3=C4C(=CC5OC35)C=CC1=C24

The same reaction in each source database:
- KEGG R09179: 1-Methoxypyrene-6,7-oxide <=> 1-Hydroxy-6-methoxypyrene
- ModelSEED rxn16041 (R09179): 1-Methoxypyrene-6,7-oxide = 1-Hydroxy-6-methoxypyrene
